AG 538
Rattus norvegicus, Comparative Toxicogenomics Database, MeSH C419770

AG 538 results in decreased activity of protein:
- Igf1r (PMID 22067323)

Interactions in context:
- AG 538 inhibits the reaction [FSHB protein results in increased abundance of Progesterone] (PMID 22067323)

Effects on cell and tissue processes:
- AG 538 inhibits the reaction [Lovastatin results in decreased apoptotic process], in Neurons, Cells, Cultured (PMID 19741129)
